neomycin biosynthesis (MetaCyc pathway)

5 reactions in ModelSEED biochemistry, ordered through shared intermediates.

1. UDP-N-acetylglucosamine + Vistamycin <=> UDP + H+ + 2'''-N-Acetyl-6'''-deamino-6'''-hydroxyneomycin C
  UDP-N-acetyl-D-glucosamine:ribostamycin N-acetyl-D-glucosaminyltransferase, rxn15854; EC 2.4.1.-, 2.4.1.285
2. H2O + 2'''-N-Acetyl-6'''-deamino-6'''-hydroxyneomycin C => Acetate + H+ + 6'''-Deamino-6'''-hydroxyneomycin C
  2'''-N-acetyl-6'''-deamino-6'''-hydroxyneomycin C acetylhydrolase, rxn15855; EC 3.5.1.-, 3.5.1.113
3. O2 + H+ + 6'''-Deamino-6'''-hydroxyneomycin C => H2O2 + 6'''-Deamino-6'''-dehydro-6'''-oxoneomycin C
  6'''-deamino-6'''-hydroxyneomycin C:oxygen oxidoreductase, rxn15856; EC 1.1.3.-, 1.1.3.44
4. 2-Oxoglutarate + Neomycin C <=> L-Glutamate + 6'''-Deamino-6'''-dehydro-6'''-oxoneomycin C
  glutamate--6'-oxoneomycin C aminotransferase, rxn23443; EC 2.6.1.-, 2.6.1.95; dG'0 2.2 +/- 0.5 kcal/mol (eQuilibrator)
5. Neomycin C <=> Neomycin B
  R08904, rxn15858; EC 5.1.3.-; dG'0 0.0 +/- 0.0 kcal/mol (eQuilibrator)

Classes: Antibiotic Biosynthesis; Secondary Metabolite Biosynthesis

Contained in: superpathway of neomycin biosynthesis